Category: Vascular Remodeling
Organism: Homo sapiens
Source: DisGeNet, disease

Members (3):
1. ACVRL1, AGT, CXCR2